Complex: PTGIR-TBXA2R complex
Species: Homo sapiens
Database: CORUM
Functions: G protein-coupled receptor activity; plasma membrane
Disease: The authors speculate that changes in prostacyclin and thromboxane signaling after perturbation of membrane cholesterol may contribute to cardiovascular disease associated with hypercholesterolemia.
Cell line: COS-7 cells
Purification: bioluminescence resonance energy transfer
Reference: PMID 23162015

Subunits (2):
- PTGIR (prostaglandin I2 receptor): Prostacyclin receptor
- TBXA2R (thromboxane A2 receptor): Thromboxane A2 receptor
